Naphthalene degradation
KEGG reference pathway map00626
Class: Metabolism > Xenobiotics biodegradation and metabolism

Naphthalene degradation, naphthalene => salicylate (module M00534):
1) Naphthalene => cis-1,2-Dihydronaphthalene-1,2-diol. Reaction R02968: Naphthalene + Oxygen + NADH + H+ <=> cis-1,2-Dihydronaphthalene-1,2-diol + NAD+ [EC 1.14.12.12]. Catalysed by naphthalene 1,2-dioxygenase ferredoxin component (nahAb, nagAb, K14578); naphthalene 1,2-dioxygenase subunit alpha (nahAc, ndoB, K14579); naphthalene 1,2-dioxygenase subunit beta (nahAd, ndoC, K14580); naphthalene 1,2-dioxygenase ferredoxin reductase component (nahAa, nagAa, K14581).
2) cis-1,2-Dihydronaphthalene-1,2-diol => Naphthalene-1,2-diol. Reaction R04115: cis-1,2-Dihydronaphthalene-1,2-diol + NAD+ <=> Naphthalene-1,2-diol + NADH + H+ [EC 1.3.1.29]. Catalysed by cis-1,2-dihydro-1,2-dihydroxynaphthalene/dibenzothiophene dihydrodiol dehydrogenase (nahB, doxE, K14582).
3) Naphthalene-1,2-diol => 2-Hydroxychromene-2-carboxylate. Reaction R04117: Naphthalene-1,2-diol + Oxygen <=> 2-Hydroxychromene-2-carboxylate [EC 1.13.11.56]. Catalysed by 1,2-dihydroxynaphthalene dioxygenase (nahC, K14583).
4) 2-Hydroxychromene-2-carboxylate => trans-o-Hydroxybenzylidenepyruvate. Reaction R05137: trans-o-Hydroxybenzylidenepyruvate <=> 2-Hydroxychromene-2-carboxylate [EC 5.99.1.4]. Catalysed by 2-hydroxychromene-2-carboxylate isomerase (nahD, K14584).
5) trans-o-Hydroxybenzylidenepyruvate => Salicylaldehyde. Reaction R05136: Salicylaldehyde + Pyruvate <=> trans-o-Hydroxybenzylidenepyruvate + H2O [EC 4.1.2.45]. Catalysed by trans-o-hydroxybenzylidenepyruvate hydratase-aldolase (nahE, K14585).
6) Salicylaldehyde => Salicylate. Reaction R02941: Salicylaldehyde + NAD+ + H2O <=> Salicylate + NADH + H+ [EC 1.2.1.65, 1.2.1.-]. Catalysed by salicylaldehyde dehydrogenase (nahF, K00152).

Salicylate degradation, salicylate => gentisate (module M00638):
1) Salicylate => 2,5-Dihydroxybenzoate. Reaction R07709: Salicylate + NADH + Oxygen + H+ <=> 2,5-Dihydroxybenzoate + NAD+ + H2O [EC 1.14.13.172]. Catalysed by naphthalene 1,2-dioxygenase ferredoxin component (nahAb, nagAb, K14578); naphthalene 1,2-dioxygenase ferredoxin reductase component (nahAa, nagAa, K14581); salicylate 5-hydroxylase large subunit (nagG, K18242); salicylate 5-hydroxylase small subunit (nagH, K18243). Alternatively: Reaction R07710: Salicylate + NADPH + Oxygen + H+ <=> 2,5-Dihydroxybenzoate + NADP+ + H2O [EC 1.14.13.172]. Catalysed by naphthalene 1,2-dioxygenase ferredoxin component (nahAb, nagAb, K14578); naphthalene 1,2-dioxygenase ferredoxin reductase component (nahAa, nagAa, K14581); salicylate 5-hydroxylase large subunit (nagG, K18242); salicylate 5-hydroxylase small subunit (nagH, K18243).

Further reactions:
* Salicylate => Catechol. Reaction R00818: Salicylate + Oxygen + NADH + H+ <=> Catechol + CO2 + NAD+ + H2O [EC 1.14.13.1]. Catalysed by salicylate hydroxylase (K00480).
* Reaction R06901: Tetralin <=> 5,6,7,8-Tetrahydro-2-naphthoic acid.
* Reaction R06899: 5,6,7,8-Tetrahydro-2-naphthoic acid <=> Decahydro-2-naphthoic acid.
* Reaction R06900: 5,6,7,8-Tetrahydro-2-naphthoic acid <=> cis-2-Carboxycyclohexyl-acetic acid.
* 2-Methylnaphthalene => 2-Naphtylmethylsuccinic acid. Reaction R06903: 2-Methylnaphthalene + Fumarate <=> 2-Naphtylmethylsuccinic acid [EC 4.1.99.-]. Catalysed by naphthyl-2-methylsuccinate synthase alpha subunit (nmsA, K01670); naphthyl-2-methylsuccinate synthase beta subunit (nmsB, K15567); naphthyl-2-methylsuccinate synthase gamma subunit (nmsC, K15568).
* Succinyl-CoA + 2-Naphtylmethylsuccinic acid => Naphthyl-2-methyl-succinyl-CoA. Reaction R06904: 2-Naphtylmethylsuccinic acid + Succinyl-CoA <=> Naphthyl-2-methyl-succinyl-CoA + Succinate [EC 2.8.3.-]. Catalysed by naphthyl-2-methylsuccinate CoA transferase subunit (bnsE, K15569); naphthyl-2-methylsuccinate CoA transferase subunit (bnsF, K15570).
* Naphthyl-2-methyl-succinyl-CoA => Naphthyl-2-methylene-succinyl-CoA. Reaction R06905: Naphthyl-2-methyl-succinyl-CoA <=> Naphthyl-2-methylene-succinyl-CoA + 2 H+ [EC 1.3.99.-]. Catalysed by naphthyl-2-methylsuccinyl-CoA dehydrogenase (bnsG, K15571).
* Naphthyl-2-methylene-succinyl-CoA => Naphthyl-2-hydroxymethyl-succinyl CoA. Reaction R06906: Naphthyl-2-methylene-succinyl-CoA + H2O <=> Naphthyl-2-hydroxymethyl-succinyl CoA [EC 4.2.1.-]. Catalysed by naphthyl-2-hydroxymethylsuccinyl-CoA hydratase (bnsH, K15572).
* Naphthyl-2-hydroxymethyl-succinyl CoA => Naphthyl-2-oxomethyl-succinyl-CoA. Reaction R06907: Naphthyl-2-hydroxymethyl-succinyl CoA <=> Naphthyl-2-oxomethyl-succinyl-CoA + 2 H+ [EC 1.1.-.-]. Catalysed by naphthyl-2-hydroxymethylsuccinyl-CoA dehydrogenase BnsC subunit (bnsC, K15573); naphthyl-2-hydroxymethylsuccinyl-CoA dehydrogenase BnsD subunit (bnsD, K19958).
* Naphthyl-2-oxomethyl-succinyl-CoA => Succinyl-CoA + 2-Naphthoyl-CoA. Reaction R06908: Naphthyl-2-oxomethyl-succinyl-CoA + CoA <=> 2-Naphthoyl-CoA + Succinyl-CoA [EC 2.3.1.-]. Catalysed by naphthyl-2-oxomethyl-succinyl-CoA thiolase subunit (bnsA, K15574); naphthyl-2-oxomethyl-succinyl-CoA thiolase subunit (bnsB, K15575).
* 2-Naphthoyl-CoA => 2-Naphthoic acid. Reaction R07881: 2-Naphthoyl-CoA + H2O <=> 2-Naphthoic acid + CoA [EC 2.8.3.-].
* Reaction R06898: 2-Naphthoic acid <=> 5,6,7,8-Tetrahydro-2-naphthoic acid.
* 2-Naphthoic acid => 1-Hydroxy-2-naphthoate. Reaction R06902: 2-Naphthoic acid + FADH2 + Oxygen <=> 1-Hydroxy-2-naphthoate + FAD + H2O. Catalysed by 2-naphthoate monooxygenase (nmoAB, K14586).
* 1-Methylnaphthalene => cis-1,2-Dihydroxy-1,2-dihydro-8-methylnaphthalene. Reaction R06909: 1-Methylnaphthalene + Oxygen + NADH + H+ <=> cis-1,2-Dihydroxy-1,2-dihydro-8-methylnaphthalene + NAD+ [EC 1.14.12.12]. Catalysed by naphthalene 1,2-dioxygenase ferredoxin component (nahAb, nagAb, K14578); naphthalene 1,2-dioxygenase subunit alpha (nahAc, ndoB, K14579); naphthalene 1,2-dioxygenase subunit beta (nahAd, ndoC, K14580); naphthalene 1,2-dioxygenase ferredoxin reductase component (nahAa, nagAa, K14581).
* cis-1,2-Dihydroxy-1,2-dihydro-8-methylnaphthalene => 1,2-Dihydroxy-8-methylnaphthalene. Reaction R06910: cis-1,2-Dihydroxy-1,2-dihydro-8-methylnaphthalene + NAD+ <=> 1,2-Dihydroxy-8-methylnaphthalene + NADH + H+ [EC 1.3.1.29]. Catalysed by cis-1,2-dihydro-1,2-dihydroxynaphthalene/dibenzothiophene dihydrodiol dehydrogenase (nahB, doxE, K14582).
* 1,2-Dihydroxy-8-methylnaphthalene => 2-Hydroxy-8-methylchromene-2-carboxylate. Reaction R06911: 1,2-Dihydroxy-8-methylnaphthalene + Oxygen <=> 2-Hydroxy-8-methylchromene-2-carboxylate [EC 1.13.-.-].
* Reaction R06912: 2-Hydroxy-8-methylchromene-2-carboxylate <=> 2-Hydroxy-3-methylbenzalpyruvate [EC 5.3.99.-].
* 2-Hydroxy-3-methylbenzalpyruvate => 3-Methylsalicylaldehyde. Reaction R06913: 2-Hydroxy-3-methylbenzalpyruvate + H2O <=> 3-Methylsalicylaldehyde + Pyruvate [EC 4.2.1.-].
* 3-Methylsalicylaldehyde => 3-Methylsalicylate. Reaction R06914: 3-Methylsalicylaldehyde + NAD+ + H2O <=> 3-Methylsalicylate + NADH + H+ [EC 1.2.1.-].
* 3-Methylsalicylate => 2,3-Dihydroxytoluene. Reaction R06915: 3-Methylsalicylate + Oxygen + NADH + H+ <=> 2,3-Dihydroxytoluene + NAD+ + CO2 + H2O [EC 1.14.13.1]. Catalysed by salicylate hydroxylase (K00480).
* 1-Methylnaphthalene => 1-Hydroxymethylnaphthalene. Reaction R06916: 1-Methylnaphthalene + Oxygen + NADH + H+ <=> 1-Hydroxymethylnaphthalene + NAD+ + H2O [EC 1.14.13.-].
* 1-Hydroxymethylnaphthalene => 1-Naphthaldehyde. Reaction R06917: 1-Hydroxymethylnaphthalene + NAD+ <=> 1-Naphthaldehyde + NADH + H+ [EC 1.1.1.1]. Catalysed by S-(hydroxymethyl)glutathione dehydrogenase / alcohol dehydrogenase (frmA, ADH5, K00121); acetaldehyde dehydrogenase / alcohol dehydrogenase (adhE, K04072); alcohol dehydrogenase, propanol-preferring (adhP, K13953); alcohol dehydrogenase (yiaY, K13954). Genes: human ADH5; budding yeast SFA1, ADH5, ADH3, ADH2, ADH1, ADH4; Arabidopsis AT1G22430, AT1G22440, AT4G22110, AT5G42250, HOT5; E. coli frmA, adhE, adhP, yiaY.
* 1-Naphthaldehyde => 1-Naphthoic acid. Reaction R06918: 1-Naphthaldehyde + NAD+ + H2O <=> 1-Naphthoic acid + NADH + H+ [EC 1.2.1.-].
* 1-Naphthoic acid => cis-1,2-Dihydroxy-1,2-dihydro-8-carboxynaphthalene. Reaction R06919: 1-Naphthoic acid + Oxygen + NADH + H+ <=> cis-1,2-Dihydroxy-1,2-dihydro-8-carboxynaphthalene + NAD+ [EC 1.14.12.-].
* Reaction R06920: cis-1,2-Dihydroxy-1,2-dihydro-8-carboxynaphthalene <=> 1,2-Dihydroxy-8-carboxynaphthalene [EC 1.1.-.-].
* 1,2-Dihydroxy-8-carboxynaphthalene => 2-Carboxy-2-hydroxy-8-carboxychromene. Reaction R06921: 1,2-Dihydroxy-8-carboxynaphthalene + Oxygen <=> 2-Carboxy-2-hydroxy-8-carboxychromene [EC 1.13.-.-].
* Reaction R06922: 2-Carboxy-2-hydroxy-8-carboxychromene <=> 2-Hydroxy-3-carboxybenzalpyruvate [EC 5.3.99.-].
* 2-Hydroxy-3-carboxybenzalpyruvate => 3-Formylsalicylic acid. Reaction R06923: 2-Hydroxy-3-carboxybenzalpyruvate + H2O <=> 3-Formylsalicylic acid + Pyruvate [EC 4.2.1.-].
* 3-Formylsalicylic acid => 2-Hydroxyisophthalic acid. Reaction R06924: 3-Formylsalicylic acid + Oxygen + H2O <=> 2-Hydroxyisophthalic acid + Hydrogen peroxide [EC 1.2.3.-].
* 2-Hydroxyisophthalic acid => Salicylate. Reaction R06925: 2-Hydroxyisophthalic acid <=> Salicylate + CO2 [EC 4.1.1.-].
* 2-Methylnaphthalene => (2-Naphthyl)methanol. Reaction R06926: 2-Methylnaphthalene + Oxygen + NADH + H+ <=> (2-Naphthyl)methanol + NAD+ + H2O [EC 1.14.13.-].
* (2-Naphthyl)methanol => 2-Naphthaldehyde. Reaction R06927: (2-Naphthyl)methanol + NAD+ <=> 2-Naphthaldehyde + NADH + H+ [EC 1.1.1.1]. Catalysed by S-(hydroxymethyl)glutathione dehydrogenase / alcohol dehydrogenase (frmA, ADH5, K00121); acetaldehyde dehydrogenase / alcohol dehydrogenase (adhE, K04072); alcohol dehydrogenase, propanol-preferring (adhP, K13953); alcohol dehydrogenase (yiaY, K13954). Genes: human ADH5; budding yeast SFA1, ADH5, ADH3, ADH2, ADH1, ADH4; Arabidopsis AT1G22430, AT1G22440, AT4G22110, AT5G42250, HOT5; E. coli frmA, adhE, adhP, yiaY.
* 2-Naphthaldehyde => 2-Naphthoic acid. Reaction R06928: 2-Naphthaldehyde + NAD+ + H2O <=> 2-Naphthoic acid + NADH + H+ [EC 1.2.1.-].
* Reaction R06929: 2-Naphthaldehyde <=> 4-Formylsalicylic acid.
* (2-Naphthyl)methanol => cis-1,2-Dihydroxy-1,2-dihydro-7-hydroxymethylnaphthalene. Reaction R06930: (2-Naphthyl)methanol + Oxygen + NADH + H+ <=> cis-1,2-Dihydroxy-1,2-dihydro-7-hydroxymethylnaphthalene + NAD+ [EC 1.14.12.12]. Catalysed by naphthalene 1,2-dioxygenase ferredoxin component (nahAb, nagAb, K14578); naphthalene 1,2-dioxygenase subunit alpha (nahAc, ndoB, K14579); naphthalene 1,2-dioxygenase subunit beta (nahAd, ndoC, K14580); naphthalene 1,2-dioxygenase ferredoxin reductase component (nahAa, nagAa, K14581).
* cis-1,2-Dihydroxy-1,2-dihydro-7-hydroxymethylnaphthalene => 1,2-Dihydroxy-7-hydroxymethylnaphthalene. Reaction R06931: cis-1,2-Dihydroxy-1,2-dihydro-7-hydroxymethylnaphthalene + NAD+ <=> 1,2-Dihydroxy-7-hydroxymethylnaphthalene + NADH + H+ [EC 1.3.1.29]. Catalysed by cis-1,2-dihydro-1,2-dihydroxynaphthalene/dibenzothiophene dihydrodiol dehydrogenase (nahB, doxE, K14582).
* 1,2-Dihydroxy-7-hydroxymethylnaphthalene => 2-Hydroxy-7-hydroxymethylchromene-2-carboxylate. Reaction R06932: 1,2-Dihydroxy-7-hydroxymethylnaphthalene + Oxygen <=> 2-Hydroxy-7-hydroxymethylchromene-2-carboxylate [EC 1.13.-.-].
* Reaction R06933: 2-Hydroxy-7-hydroxymethylchromene-2-carboxylate <=> 2-Hydroxy-4-hydroxymethylbenzalpyruvate [EC 5.3.99.-].
* 2-Hydroxy-4-hydroxymethylbenzalpyruvate => 4-Hydroxymethylsalicylaldehyde. Reaction R06934: 2-Hydroxy-4-hydroxymethylbenzalpyruvate + H2O <=> 4-Hydroxymethylsalicylaldehyde + Pyruvate [EC 4.2.1.-].
* 4-Hydroxymethylsalicylaldehyde => 4-Hydroxymethylsalicylate. Reaction R06935: 4-Hydroxymethylsalicylaldehyde + NAD+ + H2O <=> 4-Hydroxymethylsalicylate + NADH + H+ [EC 1.2.1.-].
* 4-Hydroxymethylsalicylate => 4-Hydroxymethylcatechol. Reaction R06936: 4-Hydroxymethylsalicylate + Oxygen + NADH + H+ <=> 4-Hydroxymethylcatechol + NAD+ + H2O + CO2 [EC 1.14.13.1]. Catalysed by salicylate hydroxylase (K00480).
* 2-Methylnaphthalene => cis-1,2-Dihydroxy-1,2-dihydro-7-methylnaphthalene. Reaction R06937: 2-Methylnaphthalene + Oxygen + NADH + H+ <=> cis-1,2-Dihydroxy-1,2-dihydro-7-methylnaphthalene + NAD+ [EC 1.14.12.12]. Catalysed by naphthalene 1,2-dioxygenase ferredoxin component (nahAb, nagAb, K14578); naphthalene 1,2-dioxygenase subunit alpha (nahAc, ndoB, K14579); naphthalene 1,2-dioxygenase subunit beta (nahAd, ndoC, K14580); naphthalene 1,2-dioxygenase ferredoxin reductase component (nahAa, nagAa, K14581).
* Reaction R06938: cis-1,2-Dihydroxy-1,2-dihydro-7-methylnaphthalene <=> 4-Methylsalicylate.
* 4-Methylsalicylate => 4-Methylcatechol. Reaction R06939: 4-Methylsalicylate + Oxygen + NADH + H+ <=> 4-Methylcatechol + NAD+ + H2O + CO2 [EC 1.14.13.1]. Catalysed by salicylate hydroxylase (K00480).
* 1,6-Naphthalenedisulfonic acid => 1,2-Dihydroxynaphthalene-6-sulfonate. Reaction R07682: 1,6-Naphthalenedisulfonic acid + Oxygen <=> 1,2-Dihydroxynaphthalene-6-sulfonate + Sulfite [EC 1.14.99.-].
* 1,2-Dihydroxynaphthalene-6-sulfonate <=> (Z)-4-(2-Hydroxy-5-sulfonatophenyl)-2-oxo-3-butenoate. Reaction R07684: 1,2-Dihydroxynaphthalene-6-sulfonate + Oxygen <=> (Z)-4-(2-Hydroxy-5-sulfonatophenyl)-2-oxo-3-butenoate [EC 1.13.11.-].
* (Z)-4-(2-Hydroxy-5-sulfonatophenyl)-2-oxo-3-butenoate <=> 5-Sulfosalicylate. Reaction R07685: (Z)-4-(2-Hydroxy-5-sulfonatophenyl)-2-oxo-3-butenoate + 2 H2O <=> 5-Sulfosalicylate + Pyruvate.
* 5-Sulfosalicylate <=> 2,5-Dihydroxybenzoate. Reaction R07686: 5-Sulfosalicylate + Oxygen <=> 2,5-Dihydroxybenzoate + Sulfate.
* 2,6-Naphthalenedisulfonic acid => 1,2-Dihydroxynaphthalene-6-sulfonate. Reaction R07683: 2,6-Naphthalenedisulfonic acid + Oxygen <=> 1,2-Dihydroxynaphthalene-6-sulfonate + Sulfite [EC 1.14.99.-].
* 1-Naphthalenesulfonic acid => Naphthalene-1,2-diol. Reaction R07698: 1-Naphthalenesulfonic acid + Oxygen <=> Naphthalene-1,2-diol + Sulfite [EC 1.14.99.-].
* 2-Naphthalenesulfonic acid => Naphthalene-1,2-diol. Reaction R07699: 2-Naphthalenesulfonic acid + Oxygen <=> Naphthalene-1,2-diol + Sulfite [EC 1.14.99.-].

Modules:
* Naphthalene degradation, naphthalene => salicylate (M00534)
* Salicylate degradation, salicylate => gentisate (M00638)

Related pathways:
* Tyrosine metabolism (map00350)
* Benzoate degradation (map00362)
* Xylene degradation (map00622)

Cross-references:
* UMBBD: naph nphs 1mna npa 2mna 2mna2

References:
* Kim SJ et al. Molecular cloning and expression of genes encoding a novel dioxygenase involved in low- and high-molecular-weight polycyclic aromatic hydrocarbon degradation in Mycobacterium vanbaalenii PYR-1. Appl Environ Microbiol 72:1045-54 (2006) doi:10.1128/AEM.72.2.1045-1054.2006
* Denome SA et al. Metabolism of dibenzothiophene and naphthalene in Pseudomonas strains: complete DNA sequence of an upper naphthalene catabolic pathway. J Bacteriol 175:6890-901 (1993) PMID:8226631
* Eaton RW and Chapman PJ. Bacterial metabolism of naphthalene: construction and use of recombinant bacteria to study ring cleavage of 1,2-dihydroxynaphthalene and subsequent reactions. J Bacteriol 174:7542-54 (1992) PMID:1447127
* Morawski B et al. 2-Naphthoate catabolic pathway in Burkholderia strain JT 1500. J Bacteriol 179:115-21 (1997) PMID:8981987
* Safinowski M and Meckenstock RU. Enzymatic reactions in anaerobic 2-methylnaphthalene degradation by the sulphate-reducing enrichment culture N 47. FEMS Microbiol Lett 240:99-104 (2004) doi:10.1016/j.femsle.2004.09.014
* Annweiler E et al. Anaerobic degradation of 2-methylnaphthalene by a sulfate-reducing enrichment culture. Appl Environ Microbiol 66:5329-33 (2000) doi:10.1128/AEM.66.12.5329-5333.2000
* Annweiler E et al. Identical ring cleavage products during anaerobic degradation of naphthalene, 2-methylnaphthalene, and tetralin indicate a new metabolic pathway. Appl Environ Microbiol 68:852-8 (2002) doi:10.1128/AEM.68.2.852-858.2002
* Aitken CM et al. Anaerobic hydrocarbon biodegradation in deep subsurface oil reservoirs. Nature 431:291-4 (2004) doi:10.1038/nature02922
* Selesi D et al. Combined genomic and proteomic approaches identify gene clusters involved in anaerobic 2-methylnaphthalene degradation in the sulfate-reducing enrichment culture N47. J Bacteriol 192:295-306 (2010) doi:10.1128/JB.00874-09
* PubMed ids linked to this entry: 11097910, 11823228, 1447127, 15372028, 15500985, 16461648, 19854898, 8226631, 8981987
